Socs5 (MGI:MGI:2385459)
GO-CAM causal activity model. Organism: Mus musculus.

Annotated activities:
- Socs5 has epidermal growth factor receptor binding; input Egfr [physical interaction: PMID 15695332]
- Socs5 acts causally upstream of or within epidermal growth factor receptor signaling pathway [direct assay: PMID 15695332]